KAP104 (SGD:S000000221)
Organism: Saccharomyces cerevisiae S288C
Type: Gene Ontology causal activity model

Annotated activities:
- KAP104 acts in protein import into nucleus (input NAB2) [PMID 8849456, PMID 9488461]
- KAP104 acts in protein import into nucleus [PMID 8849456]
- KAP104 acts in exit from mitosis [PMID 12524331]
- KAP104 acts in protein import into nucleus (input HRP1) [PMID 8849456]
- KAP104 acts in protein import into nucleus (input TFG2) [PMID 19366694]
- KAP104 has nuclear import signal receptor activity; input NAB2 [PMID 9488461]
Other statements:
- KAP104 (located in cellular bud neck) [PMID 19198597]
- KAP104 (located in cellular bud tip) [PMID 19198597]
- KAP104 (located in cytosol) [PMID 8849456]